Reaction: 1-hexadecanoyl-2-tetradecanoyl-sn-glycerol-3-phosphate + choline = Phosphatidylcholine(16:0/14:0) + H2O
Not balanced or not checked.

The same reaction in each source database:
- BiGG: Choline C5H14NO + H+ + 1-hexadecanoyl-2-tetradecanoyl-sn-glycerol-3-phosphate = H2O H2O + Phosphatidylcholine(16:0/14:0)

Names: Phospholipase D (16:0/14:0) (phosphatidylcholine)

Source identifiers: BiGG PLDPC_PALM_MYRS_c
MetaNetX MNXR162165
